alpha-naphthoflavone
Fundulus heteroclitus, Comparative Toxicogenomics Database, MeSH C011512

Alpha-naphthoflavone results in decreased activity of protein:
- CYP1A (PMID 15579409)

Interactions in context:
- alpha-naphthoflavone inhibits the reaction [3,4,5,3',4'-pentachlorobiphenyl results in increased activity of CYP1A protein] (PMID 15579409)
- alpha-naphthoflavone inhibits the reaction [Benzo(a)pyrene results in increased activity of CYP1A protein] (PMID 15579409)
- alpha-naphthoflavone inhibits the reaction [beta-Naphthoflavone results in increased activity of CYP1A protein] (PMID 15579409)
